Sgcd (MGI:MGI:1346525)
GO-CAM causal activity model. Organism: Mus musculus.

Annotated activities:
- Sgcd acts causally upstream of or within cardiac muscle cell contraction [mutant phenotype: PMID 10481911]
- Sgcd acts causally upstream of or within calcium-mediated signaling [mutant phenotype: PMID 19931597]
- Sgcd acts causally upstream of or within heart process [mutant phenotype: PMID 23695275]
- Sgcd acts causally upstream of or within cardiac muscle contraction [mutant phenotype: PMID 23695275]
- Sgcd acts causally upstream of or within coronary vasculature morphogenesis [mutant phenotype: PMID 10481911]
- Sgcd acts causally upstream of or within protein-containing complex localization (occurs in smooth muscle cell; input sarcoglycan complex) [mutant phenotype: PMID 10481911]
- Sgcd acts causally upstream of or within cardiac muscle cell development [mutant phenotype: PMID 23695275]
- Sgcd acts causally upstream of or within membrane organization [author statement supported by traceable reference: PMID 12189167]
- Sgcd acts causally upstream of or within calcium ion homeostasis [mutant phenotype: PMID 19931597]
- Sgcd acts causally upstream of or within protein-containing complex localization (input sarcoglycan complex) [mutant phenotype: PMID 17164264]
- Sgcd has protein binding; input Sgcb [physical interaction: PMID 16524571]
- Sgcd has protein binding; input Sgcg [physical interaction: PMID 12189167]
- Sgcd has protein binding; input Sgcz [physical interaction: PMID 12189167]
Other statements:
- Sgcd (located in plasma membrane (part of cardiac muscle cell)) [direct assay: PMID 10481911]
- Sgcd (located in plasma membrane) [author statement supported by traceable reference: PMID 10448073]
- Sgcd (located in plasma membrane) [direct assay: PMID 17164264]
- Sgcd (located in sarcolemma (part of cell of skeletal muscle; part of skeletal muscle tissue)) [direct assay: PMID 10678176]
- Sgcd (located in sarcolemma) [direct assay: PMID 10481911]
- Sgcd (located in sarcoplasmic reticulum) [direct assay: PMID 16403451]
- Sgcd (part of dystroglycan complex) [direct assay: PMID 10678176]
- Sgcd (part of sarcoglycan complex) [direct assay: PMID 12189167]